# MUC1
Type: protein
Organism: Homo sapiens
Identifier: P15941
Protein name: Mucin-1

Curated causal relations that act on it:
1. ABL1 (Tyrosine-protein kinase ABL1) stabilizes MUC1 by phosphorylation at Tyr1243 (NGGSSLSyTNPAVAA).
  Evidence (PMID 16888623; Homo sapiens): The results demonstrate that ABL1 phosphorylates MUC1 on Tyr-60 and forms a complex with MUC1 by binding of the ABL1 SH2 domain to the pTyr-60 site.
2. EGFR (Epidermal growth factor receptor) up-regulates the activity of MUC1 by phosphorylation at Tyr1229 (SSTDRSPyEKVSAGN).
  Evidence (PMID 11483589; Homo sapiens, breast cancer cell): We also show that the activated egf-r phosphorylates the muc1 cytoplasmic tail on tyrosine at a yekv motif that functions as a binding site for the c-src sh2 domain. The results demonstrate that egf-r-mediated phosphorylation of muc1 induces binding of muc1 to c-src in cells
3. LCK (Tyrosine-protein kinase Lck) up-regulates the activity of MUC1 by phosphorylation at Tyr1229 (SSTDRSPyEKVSAGN).
  Evidence (PMID 14766232; Homo sapiens): The present results demonstrate that Lck phosphorylation of MUC1 on Y-46 also increases binding of MUC1 and _-catenin. The results further show that ZAP-70 phosphorylation of MUC1-CD stimulates the interaction of MUC1 and _-catenin
  Evidence (PMID 14766232; JURKAT cell): The present results demonstrate that Lck phosphorylation of MUC1 on Y-46 also increases binding of MUC1 and beta-catenin. The results further show that ZAP-70 phosphorylation of MUC1-CD stimulates the interaction of MUC1 and beta-catenin
4. PRKCD (Protein kinase C delta type) up-regulates MUC1 by phosphorylation at Thr1224 (RYVPPSStDRSPYEK).
  Evidence (PMID 11877440; Homo sapiens): We show that phosphorylation of muc1 by pkcdelta increases binding of muc1 and beta-catenin in vitro and in vivo. The functional significance of the muc1-pkcdelta interaction is further supported by the demonstration that mutation of the pkcdelta phosphorylation site abrogates muc1-mediated decreases in binding of beta-catenin to e-cadherin
5. SRC (Proto-oncogene tyrosine-protein kinase Src) up-regulates MUC1 by phosphorylation at Tyr1229 (SSTDRSPyEKVSAGN).
  Evidence (PMID 11152665; Homo sapiens): The c-src tyrosine kinase regulates signaling of the human df3/muc1 carcinoma-associated antigen with gsk3 beta and betBeta-catenin c-src phosphorylates the muc1 cytoplasmic domain at a yekv motif c-src-mediated phosphorylation of muc1 increases binding of muc1 and betBeta-catenin
6. ZAP70 (Tyrosine-protein kinase ZAP-70) up-regulates the activity of MUC1 by phosphorylation at Tyr1203 (IFPARDTyHPMSEYP).
  Evidence (PMID 14766232; Homo sapiens, JURKAT cell): Indeed, the present results demonstrate that ZAP-70 phosphorylates MUC1-CD and that the MUC1-CD Y-20 site functions, at least in part, as a ZAP-70 substrate (Fig. 4C). In this regard, the in vivo phosphorylation data indicate that ZAP-70 may also contribute to phosphorylation of MUC1-CD Y-46.The results further show that ZAP-70 phosphorylation of MUC1-CD stimulates the interaction of MUC1 andBeta-catenin.
7. ADAM17 (Disintegrin and metalloproteinase domain-containing protein 17) down-regulates MUC1 by cleavage.
  Evidence (PMID 12441351; Homo sapiens): These characteristics along with studies conducted with cell lines genetically deficient in various adams (for a disintegrin and metalloprotease) identified tumor necrosis factor-alpha converting enzyme (tace)/adam 17 as a muc1 sheddase.
8. GSK3B (Glycogen synthase kinase-3 beta) down-regulates the activity of MUC1 by phosphorylation at Ser1227 (PPSSTDRsPYEKVSA).
  Evidence (PMID 9819408; HeLa cell): GSK3beta binds directly to an STDRSPYE site in MUC1 and phosphorylates the serine adjacent to proline. Phosphorylation of MUC1 by GSK3beta decreases binding of MUC1 to beta-catenin in vitro and in vivo.